Oxidized guanine (GO) DNA repair system

Organism: Bacillus subtilis 168
Source: SubtiWiki functional category

Genes and their functions:
- mutM (BSU_29080): DNA repair
   product: formamidopyrimidine-DNA glycosidase
   EC: 3.2.2.23
   reaction: binds to abasic and RNA base DNA lesions [PMID 37250769]; Hydrolysis of DNA containing ring-opened 7-methylguanine residues, releasing 2,6-diamino-4-hydroxy-5-(N-methyl)formamidopyrimidine (according to UniProt); The C-O-P bond 3' to the apurinic or apyrimidinic site in DNA is broken by a beta-elimination reaction, leaving a 3'-terminal unsaturated sugar and a product with a terminal 5'-phosphate (according to UniProt)
   localization: cytoplasm (according to Swiss-Prot)
- mutY (BSU_08630): DNA repair
   product: A/G-specific adenine glycosylase
   EC: 3.2.2.-
   reaction: releases adenines from 8-oxo-G:A mismatches; binds to 8-oxoG DNA lesions [PMID 37250769]; Hydrolyzes free adenine bases from 7,8-dihydro-8-oxoguanine:adenine mismatched double-stranded DNA, leaving an apurinic site (according to UniProt)
   cofactors: Fe-S cluster [PMID 29292548]
- rppH (BSU_30630): DNA repair, RNA degradation
   product: 8-oxo-dGTPase (antimutator), RNA pyrophosphohydrolase
   reaction: removal of pyrophosphate from the 5' end of mRNAs to make RNA accessible for degradation by RNases [PMID 21925382]; RppH requires at least two unpaired nucleotides at the 5' end of its RNA substrates and prefers three or more. The second of these 5'-terminal nucleotides must be G, whereas a less strict preference for a purine is evident at the third position, and A is slightly favored over G at the first position [PMID 23610425, 23610407]; decapping of NAD-capped RNAs [PMID 30110644]; 8-oxo-dGTP + H2O => 8-oxo-dGMP + diphosphate + H+ (according to UniProt)

Parent categories: Information processing > Genetics > DNA repair/ recombination
